FR 190997
Homo sapiens, Comparative Toxicogenomics Database, MeSH C107104

Interactions in context:
- FR 173657 inhibits the reaction [FR 190997 binds to and results in increased activity of BDKRB2 protein] (PMID 15140628)
- FR 190997 binds to and results in increased activity of BDKRB2 protein (PMID 15140628)
- icatibant inhibits the reaction [FR 190997 binds to and results in increased activity of BDKRB2 protein] (PMID 15140628)
- LF 16-0687 inhibits the reaction [FR 190997 binds to and results in increased activity of BDKRB2 protein] (PMID 15140628)
- MEN 11270 inhibits the reaction [FR 190997 binds to and results in increased activity of BDKRB2 protein] (PMID 15140628)
